UMP biosynthesis via de novo pathway in Plasmodium falciparum (isolate 3D7)

Class: Pyrimidine metabolism

Sub-pathway: orotate from (S)-dihydroorotate (quinone route)
Step 1 of 1: Dihydroorotate dehydrogenase (quinone), mitochondrial, gene PFF0160c, UniProt Q08210, EC 1.3.5.2
  (S)-dihydroorotate + a quinone = orotate + a quinol [RHEA:30187]
  Cofactors: FMN
  Location: Mitochondrion inner membrane; Single-pass membrane protein
  Function: Catalyzes the conversion of dihydroorotate to orotate with quinone as electron acceptor.
